KRT18P6 (Homo sapiens): relations recorded in Comparative Toxicogenomics Database

KRT18P6 is affected by cylindrospermopsin [PMID 24921660].